Reaction: 6,7-dichloro-L-tryptophan + FAD + 2 H2O = FADH2 + 3 H(+) + 7-chloro-L-tryptophan + O2 + chloride
Mass and charge balanced.
Compounds:
- 6,7-dichloro-L-tryptophan (MNXM1100825; chebi:139336), C11H10Cl2N2O2, charge 0, SMILES [NH3+][C@@H](CC1=CNC2=C1C=CC(Cl)=C2Cl)C(=O)[O-]
- FAD (MNXM1364149; chebi:57692), C27H33N9O15P2, charge 0, SMILES CC1=CC2=C(C=C1C)N(C[C@H](O)[C@H](O)[C@H](O)COP(=O)(O)OP(=O)(O)OC[C@H]1O[C@@H](N3C=NC4=C3N=CN=C4N)[C@H](O)[C@@H]1O)C1=NC(=O)NC(=O)C1=N2
- H2O (WATER; mnx:WATER), H2O, charge 0, SMILES [H]O[H]
- FADH2 (MNXM1105762; chebi:58307), C27H33N9O15P2, charge -2, SMILES CC1=CC2=C(C=C1C)N(C[C@H](O)[C@H](O)[C@H](O)COP(=O)([O-])OP(=O)([O-])OC[C@H]1O[C@@H](N3C=NC4=C3N=CN=C4N)[C@H](O)[C@@H]1O)C1=C(N2)C(=O)NC(=O)N1
- H(+) (MNXM1; mnx:PROTON), H, charge 1, SMILES [H+]
- 7-chloro-L-tryptophan (MNXM2206; chebi:58713), C11H11ClN2O2, charge 0, SMILES [NH3+][C@@H](CC1=CNC2=C1C=CC=C2Cl)C(=O)[O-]
- O2 (MNXM735438; chebi:15379), O2, charge 0, SMILES O=O
- chloride (MNXM735978; chebi:17996), Cl, charge -1, SMILES [Cl-]

The same reaction in each source database:
- KEGG: 7-Chloro-L-tryptophan + FADH2 + Cl- + Oxygen + H+ <=> 6,7-Dichloro-L-tryptophan + FAD + 2 H2O
- MetaCyc: 7-chloro-L-tryptophan + FADH2 + chloride + dioxygen => 6,7-dichloro-L-tryptophan + FAD + 2 H2O
- Rhea: 7-chloro-L-tryptophan + FADH2 + chloride + O2 = 6,7-dichloro-L-tryptophan + FAD + 2 H2O
- ModelSEED: O2 + H+ + Cl- + FADH2 + 7-Chloro-L-tryptophan = 2 H2O + FAD + 6,7-dichloro-L-tryptophan

Names: 7-chloro-L-tryptophan:FADH2 oxidoreductase (6-halogenating); 7-chloro-L-tryptophan 6-halogenase
EC numbers: 1.14.19.60 (7-chloro-L-tryptophan 6-halogenase)
Source identifiers: KEGG R12034, MetaCyc RXN-19122, Rhea 55904, ModelSEED rxn48205
MetaNetX MNXR192460
